Organism: Homo sapiens
Source: DisGeNet, disease

Members (2):
1. LMNA, ZMPSTE24

Category: HIV-Associated Lipodystrophy Syndrome